udenafil
Rattus norvegicus, Comparative Toxicogenomics Database, MeSH C419664

Udenafil results in decreased expression of:
- Ednrb, Hif1a, Ngf, Tgfb1 (PMID 21366883)

Udenafil results in increased expression of:
- Nos1, Nos3, Shh (PMID 21366883)

Interactions in context:
- udenafil inhibits the reaction [Cholesterol, Dietary results in decreased expression of CCND1 mRNA] (PMID 17137605)
- udenafil inhibits the reaction [Cholesterol, Dietary results in increased expression of COX6A2 mRNA] (PMID 17137605)
- udenafil inhibits the reaction [Cholesterol, Dietary results in decreased expression of KLF5 mRNA] (PMID 17137605)
- udenafil inhibits the reaction [Cholesterol, Dietary results in increased expression of MYH4 mRNA] (PMID 17137605)
- udenafil inhibits the reaction [Cholesterol, Dietary results in increased expression of MYL3 mRNA] (PMID 17137605)
- udenafil inhibits the reaction [Cholesterol, Dietary results in increased expression of OXA1L mRNA] (PMID 17137605)
- udenafil inhibits the reaction [Cholesterol, Dietary results in increased expression of PLP mRNA] (PMID 17137605)

Effects on cell and tissue processes:
- udenafil results in decreased apoptotic process, in Nervous System (PMID 21366883)
